Candidate Homo sapiens genes, from OCR of the figure and alias matching: IFNA13, IFNA1, CD40, NELFCD, MIR543, CCR3, IFNAR1, IL10, GFI1, IL12RB2, JUN, JUNB, JUND, JAK1, JAG1, IL6, PIK3R1, TBX21, STAT3, TGFB1, TGFBR1, TGFBR2, ANGPT1, ANGPT2, ANGPT4, AREG, BDNF, CSF1, EFNA1, EFNA2, EFNA3, EFNA4, EFNA5, EGF, EREG, FGF1, FGF10, FGF16, FGF17, FGF18, FGF19, FGF2, FGF20, FGF21, FGF22, FGF23, FGF3, FGF4, FGF5, FGF6, FGF7, FGF8, FGF9, FLT3LG, HGF, IGF1, IGF2, INS, KITLG, NGF, NTF3, NTF4, PDGFA, PDGFB, PDGFC, PDGFD, PGF, TGFA, VEGFA, VEGFB, VEGFC, VEGFD, TMED7, LINC01194, GNAO1, GNAI1, GNAI2, GNAI3, GNAT1, GNAT2, GNAT3, GNAZ, GNAS, GNAL, GNAQ, GNA11, GNA14, GNA15, GNA12, GNA13

Caption: miRNAs targeting T-cell receptor signaling pathways: IPA (© 2021-2021 QIAGEN) analysis showed that these miRNAs target T-cell receptor signaling (both Th1 and Th2) and Th17 activation pathways: (A) T-helper 1 (Th1); (B) T-helper 2 (Th2); (C) T-helper 17 (Th17) activation pathway.
Paper: Differential Expression of Non-Coding RNA Signatures in Thyroid Cancer between Two Ethnic Groups. Kristiana Rood, et al. Curr Oncol. 2021 Oct;28(5):3610-3628. PMC8482137, F5a
Pathway figure: Differential Expression of Non-Coding RNA Signatures in Thyroid Cancer between Two Ethnic Groups
